Pathway: eIF5A hypusination
Organism: Aspergillus fischeri (strain ATCC 1020 / DSM 3700 / CBS 544.65 / FGSC A1164 / JCM 1740 / NRRL 181 / WB 181) (Neosartorya fischeri)

Class: Protein modification

Member: Deoxyhypusine hydroxylase, gene lia1, UniProt A1DFW7, EC 1.14.99.29
  [eIF5A protein]-deoxyhypusine + AH2 + O2 = [eIF5A protein]-hypusine + A + H2O [RHEA:14101]
  Cofactors: Fe(2+)
  Location: Cytoplasm. Nucleus
  Function: Catalyzes the hydroxylation of the N(6)-(4-aminobutyl)-L-lysine intermediate to form hypusine, an essential post-translational modification only found in mature eIF-5A factor.
  Evidence for the pathway: by sequence model
